MNXR174148: uridine diphosphoglucose-galactosylpolysaccharide glucosyltransferase

Reaction: UDP (MNXM1102128) + alpha-D-glucosyllipopolysaccharide (MNXM8284) = UDP-alpha-D-glucose (MNXM1364019) + Lipopolysaccharides (MNXM738754)
Not balanced or not checked.
EC numbers: 2.4.1.73 (lipopolysaccharide glucosyltransferase II)

The same reaction in each source database:
- ModelSEED rxn17612 (uridine diphosphoglucose-galactosylpolysaccharide glucosyltransferase; 2.4.1.73-RXN.c; UDP-glucose:galactosyl-lipopolysaccharide alpha-D-glucosyltransferase; lipopolysaccharide glucosyltransferase II): Lipopolysaccharides + UDP-GLUCOSE = UDP + Glucosyl-Lipopolysaccharides
